Regulon: NtrC regulon
Organism: Erythrobacter litoralis HTCC2594
Source: RegPrecise 3
Regulator type: Transcription factor
Regulation mode: activator (repressor)
Size: 9 genes in 3 operons
Method: comparative genomics reconstruction; positions are relative to the first gene's start codon
Biological process: Nitrogen assimilation
Effector: Phosphorylated NtrB, signal histidine kinase
Regulator family: Fis
Regulator locus tag: ELI_06275
Regulog: NtrC - Sphingomonadales

Regulated operons:
Operon glnK-amtB
  Sites: TGACTAAAAATTAGGCC at -152 (score 4.7); TGCGTATTCTTTGGGCA at -134 (score 4.8)
  glnK (ELI_13865): Nitrogen regulatory protein P-II
  amtB (ELI_13870): Ammonium transporter
Operon nifR3-ntrB-ntrC-ntrY-ntrXY
  Site: TGCCCAAATTTTAGGCA at -31 (score 5.9)
  nifR3 (ELI_06285): Nitrogen assimilation transcriptional regulator NtrX, Fis family
  ntrB (ELI_06280): Nitrogen regulation protein NR(II) (EC 2.7.3.-)
  ntrC (ELI_06275): Nitrogen regulation protein NR(I), Fis family
  ntrY (ELI_06270): Nitrogen regulation protein NtrY, sensor kinase (EC 2.7.3.-)
  ntrXY (ELI_06265): Nitrogen assimilation transcriptional regulator NtrX, Fis family
Operon glnB-glnA
  Site: TGCCTAAATTTTAAGCA at -237 (score 5.8)
  glnB (ELI_01665): Glutamate synthase, large chain (EC 1.4.1.13)
  glnA (ELI_01660): Glutamine synthetase type I (EC 6.3.1.2)
